MNXR196844: acylglycerol lipase

Reaction: (9Z)-octadecenoate + H(+) + glycerol = 1-(9Z-octadecenoyl)-sn-glycerol + H2O
Mass and charge balanced.
Compounds:
- (9Z)-octadecenoate (MNXM1364393; chebi:30823), C18H33O2, charge -1, SMILES CCCCCCCC/C=C\CCCCCCCC(=O)[O-]
- H(+) (MNXM1; mnx:PROTON), H, charge 1, SMILES [H+]
- glycerol (MNXM89612; chebi:17754), C3H8O3, charge 0, SMILES OCC(O)CO
- 1-(9Z-octadecenoyl)-sn-glycerol (MNXM1370566; chebi:75757), C21H40O4, charge 0, SMILES CCCCCCCC/C=C\CCCCCCCC(=O)OC[C@@H](O)CO
- H2O (WATER; mnx:WATER), H2O, charge 0, SMILES [H]O[H]
EC numbers: 3.1.1.23 (acylglycerol lipase)

The same reaction in each source database:
- MetaCyc RXN-15089: 1-oleoyl-sn-glycerol + H2O => glycerol + oleate + H+
- ModelSEED rxn47627: H2O + 1-Oleylglycerol = H+ + Glycerol + Oleate
